Ortholog: protoasukamycin 4-monooxygenase
KEGG ortholog K27593
Symbol: asuE1
EC: 1.14.13.215

Functional classification
  KEGG Orthology (KO) > Not Included in Pathway or Brite > Unclassified: metabolism > Enzymes with EC numbers
  Enzymes > 1. Oxidoreductases > 1.14  Acting on paired donors, with incorporation or reduction of molecular oxygen > 1.14.13  With NADH or NADPH as one donor, and incorporation of one atom of oxygen into the other donor > 1.14.13.215  protoasukamycin 4-monooxygenase

Cross-references
  COG: COG0654

References
  Rui Z et al. Tandem enzymatic oxygenations in biosynthesis of epoxyquinone pharmacophore of manumycin-type metabolites. Chem Biol 20:879-87 (2013) doi:10.1016/j.chembiol.2013.05.006
